Pathway figure: Hedgehog Signaling Pathway: Where Did It Come From?
Paper: The Hedgehog Signaling Pathway: Where Did It Come From?. George Hausmann, et al. PLoS Biol. 2009 Jun;7(6):e1000146. PMC2698682, F1

Caption: Signal-secreting cells (left) release the morphogen protein Hh after modifying it through the addition of two lipid molecules. A C-terminal cholesterol moiety is added via the activity of an intein domain within Hh itself, whereas the protein Ski/Rasp attaches an N-terminal palmitic acid. Lipid-modified Hh is released from the producing cell with the aid of the Disp protein. Signal-receiving cells (right) bind Hh via the transmembrane protein Ptc, perhaps with the assistance of the iHog/Boi family of proteins. Hh binding to Ptc leads to the de-repression of the GPCR-related protein Smo. Smo subsequently initiates intracellular signal transduction events, which involve proteins such as Cos2, Fu, and Su(fu), that lead to changes in target gene expression. The inhibition of Smo by Ptc is of particular interest here; it occurs nonstoichiometrically, in a manner that appears to rely on a catalytic activity in Ptc.
